Capsule polysaccharide biosynthesis in Mycolicibacterium paratuberculosis (strain ATCC BAA-968 / K-10) (Mycobacterium paratuberculosis)

Class: Capsule biogenesis

Member: Glucose-1-phosphate adenylyltransferase, gene glgC (MAP_2564c), UniProt Q73WU6, EC 2.7.7.27
  alpha-D-glucose 1-phosphate + ATP + H(+) = ADP-alpha-D-glucose + diphosphate [RHEA:12120]
  Function: Involved in the biosynthesis of ADP-glucose, a building block, required in the biosynthesis of maltose-1-phosphate (M1P) and in the elongation reactions to produce linear alpha-1,4-glucans. Catalyzes the reaction between ATP and alpha-D-glucose 1-phosphate (G1P) to produce pyrophosphate and ADP-Glc.
  Evidence for the pathway: curator inference
